MNXR191950: GDP-L-fucose:NADP+ 4-oxidoreductase (3,5-epimerizing)

Reaction: GDP-4-dehydro-alpha-D-rhamnose + H(+) + NADPH = GDP-L-fucose + NADP(+)
Mass and charge balanced.
Compounds:
- GDP-4-dehydro-alpha-D-rhamnose (MNXM1104155; chebi:57964), C16H21N5O15P2, charge -2, SMILES C[C@H]1O[C@H](OP(=O)([O-])OP(=O)([O-])OC[C@H]2O[C@@H](N3C=NC4=C3N=C(N)NC4=O)[C@H](O)[C@@H]2O)[C@@H](O)[C@@H](O)C1=O
- H(+) (MNXM1; mnx:PROTON), H, charge 1, SMILES [H+]
- NADPH (MNXM738702; chebi:57783), C21H26N7O17P3, charge -4, SMILES NC(=O)C1=CN([C@@H]2O[C@H](COP(=O)([O-])OP(=O)([O-])OC[C@H]3O[C@@H](N4C=NC5=C4N=CN=C5N)[C@H](OP(=O)([O-])[O-])[C@@H]3O)[C@@H](O)[C@H]2O)C=CC1
- GDP-L-fucose (MNXM1106004; seedM:cpd00272), C16H23N5O15P2, charge -2, SMILES C[C@@H]1O[C@@H](OP(=O)([O-])OP(=O)([O-])OC[C@H]2O[C@@H](N3C=NC4=C3N=C(N)NC4=O)[C@H](O)[C@@H]2O)[C@@H](O)[C@H](O)[C@@H]1O
- NADP(+) (MNXM5; chebi:58349), C21H25N7O17P3, charge -3, SMILES NC(=O)C1=CC=C[N+]([C@@H]2O[C@H](COP(=O)([O-])OP(=O)([O-])OC[C@H]3O[C@@H](N4C=NC5=C4N=CN=C5N)[C@H](OP(=O)([O-])[O-])[C@@H]3O)[C@@H](O)[C@H]2O)=C1
EC numbers: 1.1.1.271 (GDP-L-fucose synthase)

The same reaction in each source database:
- ModelSEED rxn03962 (GDP-L-fucose:NADP+ 4-oxidoreductase (3,5-epimerizing); GDP-L-fucose synthase; GDP-L-fucosesynthase; R05692): NADP + GDP-L-fucose = NADPH + H+ + GDP-4-dehydro-D-rhamnose
- ModelSEED rxn32399 (GDP-L-fucose synthase; GDP-L-fucose:NADP+ 4-oxidoreductase (3,5-epimerizing); GDP-L-fucosesynthase; rxn4_p): NADPH + H+ + GDP-4-dehydro-D-rhamnose = NADP + GDP-L-fucose
